Curated chemical-gene interactions, Comparative Toxicogenomics Database
Organism: Oryctolagus cuniculus

Interactions in context:
- NOS2 protein results in decreased susceptibility to the compound (PMID 15933248)
- the compound binds to and results in increased activity of TBXA2R protein (PMID 10919850)
- ifetroban inhibits the reaction [the compound binds to and results in increased activity of TBXA2R protein] (PMID 10919850)

Compound: 15-Hydroxy-11 alpha,9 alpha-(epoxymethano)prosta-5,13-dienoic Acid (MeSH D019796)
